Enkephalin, Leucine-2-Alanine
organism not stated, Comparative Toxicogenomics Database, MeSH D016308

Interactions in context:
- Enkephalin, Leucine-2-Alanine binds to and results in increased activity of OPRD1 protein (PMID 14988739, 3015659, 6131355)

Effects on cell and tissue processes:
- Enkephalin, Leucine-2-Alanine results in decreased cell cycle, in Mesencephalon, Neural Stem Cells, Cell Line (PMID 19953654)
- Enkephalin, Leucine-2-Alanine results in increased cell differentiation, in Mesencephalon, Neural Stem Cells, Cell Line (PMID 19953654)
- [Enkephalin, Leucine-2-Alanine co-treated with Naltrexone] results in decreased cell population proliferation, in Mesencephalon, Neural Stem Cells, Cell Line (PMID 19953654)
- Enkephalin, Leucine-2-Alanine results in decreased cell population proliferation, in Mesencephalon, Neural Stem Cells, Cell Line (PMID 19953654)
